A compound

Properties:
Formula: C28H48O2
Exact mass: 416.3654
Mol weight: 416.68

Reactions:
(22S)-22-Hydroxycampest-4-en-3-one + NADPH + H+ <=> this compound + NADP+ (R07447, EC 1.3.1.22)
5alpha-Campestan-3-one + Oxygen + [Reduced NADPH---hemoprotein reductase] <=> this compound + [Oxidized NADPH---hemoprotein reductase] + H2O (R07453, EC 1.14.14.178, 1.14.13.-)
this compound <=> 6-Deoxocathasterone (R07472)
this compound <=> 3-epi-6-Deoxocathasterone (R07788)
this compound + [Reduced NADPH---hemoprotein reductase] + Oxygen <=> 3-Dehydro-6-deoxoteasterone + [Oxidized NADPH---hemoprotein reductase] + H2O (R07791, EC 1.14.14.147)

Pathways:
Brassinosteroid biosynthesis (map00905)
Metabolic pathways (map01100)
Biosynthesis of secondary metabolites (map01110)

Modules:
Castasterone biosynthesis, plants, campesterol => castasterone (M00371)

Classification:
Lipids > ST  Sterol lipids > ST01 Sterols > ST0103 Ergosterols and C24-methyl derivatives

The compound described above: 22alpha-Hydroxy-5alpha-campestan-3-one
KEGG compound C15797
Also called: (22S,24R)-22-Hydroxy-5alpha-ergostan-3-one

Cross-references:
PubChem: 47205122
ChEBI: 181389 59411
LIPIDMAPS: LMST01031117
J-GLOBAL: J1.831.610B
